Relations of Homo sapiens ZC3H12D in Comparative Toxicogenomics Database, through Pathway Commons

ZC3H12D is affected by 15-acetyldeoxynivalenol [PMID 23792671]; Aflatoxin B2 alpha [PMID 30157460]; N(alpha)-methyl-L-tryptophan [PMID 31054353]; aflatoxin B1 [PMID 30157460]; aristolochic acid A [PMID 33212167]; benzo[a]pyrene [PMID 27901495, 32234424]; bisphenol A [PMID 31601247]; cyclosporin A [PMID 25562108]; fulvestrant [PMID 31601247]; nickel atom [PMID 24768652]; urethane [PMID 28818685]; valproic acid [PMID 29154799].